mir451a (ZFIN:ZDB-MIRNAG-090929-37)
GO-CAM causal activity model. Organism: Danio rerio.

Annotated activities:
- dre-mir-451a acts causally upstream of or within erythrocyte maturation [PMID 18849488]
- dre-mir-451a acts causally upstream of or within nucleate erythrocyte differentiation [PMID 20448148]
- dre-mir-451a acts causally upstream of or within erythrocyte differentiation [PMID 19254693]